# References for The Thiourea isosteres Family (TC 1.D.27)

Busschaert, N., P.A. Gale, C.J. Haynes, M.E. Light, S.J. Moore, C.C. Tong, J.T. Davis, and W.A. Harrell, Jr. (2010). Tripodal transmembrane transporters for bicarbonate. Chem Commun (Camb) 46: 6252-6254. 20694202
Gale, P.A., J.T. Davis, and R. Quesada. (2017). Anion transport and supramolecular medicinal chemistry. Chem Soc Rev 46: 2497-2519. 28379234
Wenzel, M., M.E. Light, A.P. Davis, and P.A. Gale. (2011). Thiourea isosteres as anion receptors and transmembrane transporters. Chem Commun (Camb) 47: 7641-7643. 21655625